Complex: GABA-A receptor (Gabra5, Gabrb2, Gabrg2)
Organism: Rattus norvegicus
Source: CORUM 5.0

Subunits:
Gabra5
Gabrb2
Gabrg2